Candidate Homo sapiens genes, from OCR of the figure and alias matching: TBK1, MAVS, TRAF3, MYD88, TLR2, TIRAP, TLR6, TLR1, APC

Caption: a | Lassa virus (LASV) double-stranded RNA triggers the type I interferon pathway and involves retinoic acid-inducible gene I (RIG-I) and melanoma differentiation-associated protein 5 (MDA5). The exoribonuclease function of nucleoprotein (NP) degrades LASV double-stranded RNA, thereby blunting RIG-I and MDA5 activation. LASV Zinc-binding (Z) protein binds RIG-I and MDA5 and prevents mitochondrial antiviral signalling (MAVS) protein activation of tumour necrosis factor (TNF) receptor-associated factor 3 (TRAF3) and TANK-binding kinase 1 (TBK1), which are also involved in interferon induction via interferon-responsive factors (IRFs). NP binds RIG-I and IκB kinase-ε (IKKε) inhibiting activation of IRFs. NP blocks nuclear factor-κ light-chain enhancer of activated B cells (NF-κB) activation. The NF-κB pathway, which is involved in activating various aspects of innate immunity, is activated by recognition of LASV components via Toll-like receptors (TLRs) and involves Toll-interleukin 1 receptor (TIR) domain containing adaptor protein (TIRAP), myeloid differentiation primary response 88 (MyD88), various IKKs and IκBα. NP interferes with the p65 subunit of NF-κB via an unknown mechanism. In addition to MAVS activating IRFs (via TRAF3/TBK1), MAVS activates NF-κB (via TRAF6/IKK complex) independently of TLR signalling (not shown). Elements of panel a were inspired by ref. b | LASV evades humoral immunity by elaborating a dense glycan shield on the glycoprotein complex (GPC) shown modelled onto trimeric LASV GPC [PDB:5VK2],. LASV also blocks or delays class switching from IgM that recognizes GPC to anti-GPC IgG. Class switching of anti-NP IgM to IgG is not affected. c | Antigen presenting cells (APCs), including dendritic cells and macrophages, phagocytose material from LASV-infected cells in local tissues, degrade it and display the resultant peptides (step 1). T cell proliferation requires recognition of the displayed peptides by the T cell receptor (TCR; co-receptor CD28 and co-stimulatory molecule B7 not shown) (step 2). Proliferation of effector cells is dependent on stimulation with cytokines. Direct killing of infected cells by natural killer cells or cytotoxic T cells involves recognition of viral peptide–major histocompatibility complex (MHC) class I complexes (step 3). Effector functions can also involve other immune cells (for example, antibody-dependent cellular cytotoxicity). Humans or experimental animals that fail to develop effective cellular immunity have a higher fatality rate than individuals who develop effective cellular immune responses (step 4).
Paper: Lassa fever — the road ahead. Robert F. Garry. Nat Rev Microbiol. 2022 Sep 12 ;21(2):87-96. PMC9466315, F4
Pathway figure: Immune responses to Lassa virus
